All-trans-3-hydroxyretinal-RBPs (cpd22349) in ModelSEED biochemistry

formula C20H28O2R, charge 0; SMILES *~O=C/C=C(C)/C=C/C=C(C)/C=C/C1=C(C)CC(O)CC1(C)C

Synonyms: an all-trans-3-hydroxyretinal-[retinoid-binding protein]

MetaCyc All-trans-3-hydroxyretinal-RBPs

Formed in:
- Metarhodopsins-II + Retinoid-binding-proteins <=> All-trans-3-hydroxyretinal-RBPs + Apo-Rhodopsin-Rh1 (rxn23622)
- NADP + All-trans-3-hydroxyretinol-RBPs <=> NADPH + H+ + All-trans-3-hydroxyretinal-RBPs (rxn23624, EC 1.1.1.-)
- H2O + H+ + Metarhodopsin-Rh1 + Retinoid-binding-proteins <=> All-trans-3-hydroxyretinal-RBPs + Apo-Rhodopsin-Rh1 (rxn46734)